Organisms with evidence: Camellia ptilophylla, Camellia irrawadiensis, Camellia sinensis, Coffea eugenioides, Coffea arabica
Source: PlantCyc 17.0

Steps:
1. caffeine + NAD(P)H + dioxygen + H+ => theophylline + NAD(P)+ + formaldehyde + H2O (EC 1.14.13)
   no enzyme is linked to this step in the database
2. theophylline + NAD(P)H + dioxygen + H+ => 3-methylxanthine + NAD(P)+ + formaldehyde + H2O (EC 1.14.13.178)
   no enzyme is linked to this step in the database
3. 3-methylxanthine + NAD(P)H + dioxygen + H+ => xanthine + NAD(P)+ + formaldehyde + H2O (EC 1.14.13.179)
   no enzyme is linked to this step in the database

The pathway described above is: caffeine degradation I (main, plants)

Identifier: PWY-6552
Pathway class: Caffeine Degradation
Expected taxonomic range: Theobroma; Camellia; Coffea
References: PMID 18068204, 14977550, 9305805

Summary:
General Background Caffeine is found in several plant species including coffea, tea and cacao. The contents of caffeine vary greatly from cultivar to cultivar, tissue to tissue, and from different developmental stages. One mechanism that plants use to control caffeine level is by balancing between caffeine biosynthesis and degradation. The main caffeine degradation pathway has been proposed to proceed via theophylline and 3-methylxanthine, which is depicted here. In addition to the main caffeine degradation pathway, minor plant species-specific degradation pathways have also been proposed. All the proposed pathways were based on radio-tracer studies (reviewed in [PMID 18068204, 14977550]). No enzyme activity has been detected or characterized to date. About This Pathway In this main caffeine degradation pathway, caffeine is degraded by sequential removal of the three methyl groups, resulting in the formation of xanthine. Xanthine is further degraded to CO2 and NH3 via purine degradation (purine nucleotides degradation I (plants)). C14 labeled theophylline was degraded to CO2 far more rapidly than C14 labeled caffeine, indicating the first step of the pathway is the rate-limiting step [PMID 9305805].
